methylglyoxal degradation IV (MetaCyc pathway; reactions matched in BKMS-react)

1. (S)-lactaldehyde + NADP+ = 2-oxopropanal + NADPH + H+
   enzyme: 2-oxoaldehyde dehydrogenase (NADP+) (EC 1.2.1.49); glycerol 2-dehydrogenase (NADP+) (EC 1.1.1.156) [Saccharomyces cerevisiae S288C GCY1]; alcohol dehydrogenase (NADP+) (EC 1.1.1.2) [Homo sapiens AKR1A1, AKR7A3; Mus musculus Akr1a1; Saccharomyces cerevisiae S288C ADH6, ADH7, YPR1; Escherichia coli K-12 ahr, dkgA, dkgB, gpr, yahK, yeaE, yqhD]; aldose reductase (EC 1.1.1.21) [Homo sapiens AKR1B1; Mus musculus Akr1b7, Akr1b8, Akr1b1; Saccharomyces cerevisiae S288C GRE3]; methylglyoxal reductase (NADPH) (EC 1.1.1.283) [Saccharomyces cerevisiae S288C GRE2; Bacillus subtilis subsp. subtilis str. 168 yvgN]; alcohol dehydrogenase [NAD(P)+] (EC 1.1.1.71) [Homo sapiens CBR1; Mus musculus Cbr1]; glycerol dehydrogenase (NADP+) (EC 1.1.1.72); methylglyoxal reductase (NADH) (EC 1.1.1.78) [Saccharomyces cerevisiae S288C ADH1]
   note: natural substrates
   ids: KEGG R02260; MetaCyc 1.1.1.283-RXN; SABIO-RK 550,9214; BRENDA BR48480,BS139557
Gene names in square brackets are Swiss-Prot proteins with that EC number.